lipoate biosynthesis and incorporation I

Organism: Escherichia coli K-12 MG1655
Source: EcoCyc 27.1

Reactions in order:
1. an octanoyl-[acp] + a [lipoyl-carrier protein]-L-lysine => a [lipoyl-carrier protein] N6-octanoyl-L-lysine + a holo-[acyl-carrier protein] + H+ (EC 2.3.1.181; RXN0-947)
   enzyme: octanoyl transferase, encoded by lipB (b0630); Km glycine cleavage system lipoyl carrier 13.2 µM, an octanoyl-[acp] 10.2 µM; evidence: experimental, PMID 9218413, 12591875, 15642479, 16342964
2. 2 S-adenosyl-L-methionine + a [lipoyl-carrier protein] N6-octanoyl-L-lysine + an [Fe-S] cluster scaffold protein carrying a [4Fe-4S]+2 cluster + 6 H+ + 2 reduced ferredoxin => a [lipoyl-carrier protein] N6-dihydrolipoyl-L-lysine + 2 5'-deoxyadenosine + 2 L-methionine + an [Fe-S] cluster scaffold protein + 2 S2- + 4 Fe2+ + 2 oxidized ferredoxin (EC 2.8.1.8; RXN0-949)
   enzyme: lipoyl synthase, encoded by lipA (b0628); cofactors: [4Fe-4S] iron-sulfur cluster; evidence: experimental, PMID 11106496, 14700636, 15157071, 15362861, 29051382

Genes (4): lipB, lipA, fdx, acpP

Identifier: PWY0-501
Pathway class: Lipoate Biosynthesis
Linked pathways: an octanoyl-[acp] -> palmitate biosynthesis II (type II fatty acid synthase)
Evidence: experimental
References: PMID 14700636

Summary:
About Lipoate

Lipoate is a sulfur-containing cofactor found in many prokaryotic and eukaryotic organisms. It is utilized by several enzymes involved in oxidative metabolism, including pyruvate dehydrogenase [PMID 814874, 6794598, 8444795], 2-oxoglutarate dehydrogenase complex [PMID 814874, 6794598, 8444795], branched-chain ketoacid dehydrogenase [PMID 2188967], and the glycine cleavage system [PMID 1655709, 8444795].

Each of these enzyme complexes is composed of multiple copies of three enzymes: a substrate-specific decarboxylase-dehydrogenase (E1), a dihydrolipoamide acyltransferase (E2) specific for each type of complex, and a dihydrolipoamide dehydrogenase (E3), a flavoprotein that is a common component of these multienzyme complexes. E1 catalyzes both the decarboxylation of the α-keto acid and the subsequent reductive acylation of the lipoyl moiety, which is covalently bound to E2. E2 catalyzes the acyl transfer step, and E3 catalyzes the reoxidation of the dihydrolipoyl moiety with NAD as the ultimate electron acceptor [PMID 2188967]. The lipoate cofactor is bound to the E2 by an amide linkage between its carboxylate moiety and a specific lysine residue in the enzyme [PMID 8444795].

About This Pathway

The biosynthesis of lipoate is unusual, and shares the same mechanism as the biosynthesis of biotin. The first enzyme in this pathway, lipoyl(octanoyl) transferase, transfers the octanoate moiety from octanoate-ACP molecules to specific lysyl residues in lipoate-dependent enzymes, resulting in octanylated domains, and regenerating the acyl-carrier protein in the process [PMID 8002607, 14700636].

The next enzyme in the pathway, lipoyl synthase, catalyzes the conversion of the octanoyl side chain to an active lipoyl, generating a fully active lipoylated domain. The enzyme is an iron-sulfur protein that requires the presence of S-adenosyl-L-methionine (AdoMet) [PMID 8444795, 11106496]. An electron which originates from the [4Fe-4S] cluster of the enzyme serves to split at least two molecules of AdoMet into a 5'-deoxyadenosyl radical and methionine [PMID 11834738]. The radical then abstracts a hydrogen from a C-H bond of the octanoyl side chain, becoming 5'-adenosine in the process. The newly-formed unstable octanoyl radical then reacts directly with the Fe-S center of the enzyme. Two sulfur atoms from the center enter the structure of the octanoyl side chain, producing lipoyl, which dissociates from the enzyme along with excess iron, leaving it with a [2Fe-2S] center. Thus, in this unusual reaction, the iron-sulfur center of the enzyme is not just a catalytic accelerator, but also a substrate, donating the two sulfur atoms [PMID 11153271]. It should be noted that although this process has been well documented in vitro [PMID 11106496], there is still a possibility that there exists another sulfur donor in vivo, and that the Fe-S center acts as sulfur donor only in the absence of this natural donor [PMID 11395404].

It has been suggested that the conversion of octanoylated-domains to lipoylated ones described in this pathway may be a type of a repair pathway, activated only if the other lipoate biosynthetic pathways are malfunctioning [PMID 14700636].

Other routes for lipoate incorporation involve the lipoyl-protein ligase LplA, which utilizes either lipoate or octanoate imported from outside the cell (see lipoate salvage I and lipoate biosynthesis and incorporation II).
